Reaction: 1,2-Diacyl-sn-glycerol(16:0/20:4(5Z,8Z,11Z,14Z)) (MNXM1091516) + H2O (WATER) = (5Z,8Z,11Z,14Z)-eicosatetraenoate (MNXM1107770) + 1-monoacylglycerol (16:0) (MNXM147358)
Not balanced or not checked.

The same reaction in each source database:
- BiGG: H+ + Arachidonic acid + 1-monoacylglycerol (16:0) = H2O H2O + 1,2-Diacyl-sn-glycerol(16:0/20:4(5Z,8Z,11Z,14Z))

Names: Diacylglycerol acylhydrolase (16:0/20:4(5Z,8Z,11Z,14Z))

Source identifiers: BiGG DAGAH_PALM_ARA_c
MetaNetX MNXR155544
